Malonyl-CoA biosynthesis in Rhodopirellula baltica (strain DSM 10527 / NCIMB 13988 / SH1)

Class: Lipid metabolism

Sub-pathway: malonyl-CoA from acetyl-CoA
Step 1 of 1: Acetyl-coenzyme A carboxylase carboxyl transferase subunit alpha, gene accA (RB8310), UniProt Q7TTY7, EC 2.1.3.15
  N(6)-carboxybiotinyl-L-lysyl-[protein] + acetyl-CoA = N(6)-biotinyl-L-lysyl-[protein] + malonyl-CoA [RHEA:54728]
  Location: Cytoplasm
  Evidence for the pathway: by sequence model
Step 1 of 1: Acetyl-coenzyme A carboxylase carboxyl transferase subunit beta, gene accD (RB12904), UniProt Q7UHX0, EC 2.1.3.15
  N(6)-carboxybiotinyl-L-lysyl-[protein] + acetyl-CoA = N(6)-biotinyl-L-lysyl-[protein] + malonyl-CoA [RHEA:54728]
  Cofactors: Zn(2+)
  Location: Cytoplasm
  Function: Component of the acetyl coenzyme A carboxylase (ACC) complex. Biotin carboxylase (BC) catalyzes the carboxylation of biotin on its carrier protein (BCCP) and then the CO(2) group is transferred by the transcarboxylase to acetyl-CoA to form malonyl-CoA.
  Evidence for the pathway: by sequence model
